Organism: Homo sapiens
Source: UniProt family, family

Members (4):
1. FAM9A, FAM9B, FAM9C, SYCP3

Category: XLR/SYCP3